tcf4 (ZFIN:ZDB-GENE-090814-1)
Organism: Danio rerio
Type: Gene Ontology causal activity model

Annotated activities:
- tcf4 acts causally upstream of or within lens development in camera-type eye [mutant phenotype: PMID 21544580]
- tcf4 acts causally upstream of or within brain development [mutant phenotype: PMID 21544580]